Transport systems of one family in the Transporter Classification Database (Putative transport proteins).

The putative cell envelop biogenesis proteins, YciB or IspZ of 179 aas and 5 TMSs, and DcrB or YhhR "phage sensitivity protein" of 185 aas and 1 N-terminal TMS. Both proteins are synergistically required for cell envelope integrity maintenance, and their loss gives rise to abnormal envelopes followed by cell death, possibly due to abnormal retention of porins in the inner membrane (see family description) (Mychack et al. 2019).
  Example: IspZ/DcrB of E. coli
  Proteins: yciB (P0A710) - Inner membrane-spanning protein YciB - Escherichia coli (strain K12) - 5 TMS; dcrB (P0AEE1) - Inner membrane lipoprotein DcrB - Escherichia coli (strain K12)

DcrB (DUF1795; 187 aas and 1 N-terminal TMS) and IspZ (YciB; 186 aas and 5 (or 6) TMSs.
  Example: DrcB/IspZ of Bordetella avium
  Proteins: WP_114852305.1 - hypothetical protein - Bordetella avium; WP_012416759.1 - septation protein A - Bordetella avium - 5 TMS

IspZ septation protein A of 198 aas and 6 TMSs (in a 4 + 2 TMS arrangement)/DcrB phage sensitivity protein of 194 aas and 1 N-terminal TMS.
  Example: DcrB/IspZ of Pseudomonas fluorescens
  Proteins: WP_038440441.1 - hypothetical protein - Pseudomonas fluorescens; WP_150583089.1 - septation protein A - Pseudomonas fluorescens - 6 TMS

DcrB of 225 aas and 1 N-terminal TMS/IspZ of 185 aas and 6 TMSs.
  Example: DcrB/IspZ of Nissabacter archeti
  Proteins: WP_072925966.1 - hypothetical protein - Nissabacter archeti; WP_072930762.1 - septation protein A - Nissabacter archeti - 5 TMS

The entry described above is The Bacterial Envelope Biogenesis (BEB) Family (TC 9.B.357).